Caption: Metabolic pathway involved in FD. αGalA deficiency, due to the GLA gene pathogenic variant, leads to lysosomal storage of globotriaosylcramide (Gb3) and related glycosphingolipids (for example, its deacylated form, globotriaosylsphingosine or lysoGb3)
Paper: Newborn Screening for Fabry Disease: Current Status of Knowledge. Vincenza Gragnaniello, et al. Int J Neonatal Screen. 2023 Jun;9(2). PMC10299185, F1
Pathway figure: Metabolic pathway involved in FD
